Transport systems of one family in the Transporter Classification Database (β-Barrel Porins).

MtrB of 660 aas
  Example: MtrB of Vibrio vulnificus [Proteobacteria]
  Substrates: electron
  Protein: E8VYH0 - Outer membrane protein, MtrB - Vibrio vulnificus (strain MO6-24/O)

Decaheme-associated OMP of 662 aas. Similar to TC# 5.B.5.2.1.
  Example: DUF3374 homologue of Ferrimonas balparica [Proteobacteria]
  Substrates: electron
  Protein: E1SMM0 - Decaheme-associated outer membrane protein, MtrB/PioB family - Ferrimonas balearica (strain DSM 9799 / CCM 4581 / PAT) - 1 TMS

DUF3374 homologue of 706 aas.
  Example: DUF3374 protein of Rhodoferax ferrireducens [Proteobacteria]
  Protein: Q21R24 - Uncharacterized protein - Rhodoferax ferrireducens (strain DSM 15236 / ATCC BAA-621 / T118)

Decaheme-associated porin, NhaI
  Substrates: electron

Decaheme-associated porin of 867 aas and 1 N-terminal TMS possibly plus one other TMS at residue 200.
  Example: Porin of Rhodanobacter fulvus [Proteobacteria]
  Substrates: electron
  Protein: I4VQ95 - Uncharacterized protein - Rhodanobacter fulvus Jip2 - 1 TMS

Outer Membrane Receptor of 835 aas
  Example: OMR of Geobacter uraniireducens (Geobacter uraniumreducens) [Proteobacteria]
  Protein: A5G7L3 - Uncharacterized protein - Geobacter uraniireducens (strain Rf4) - 1 TMS

Substrates: molecule
  Protein: QTR54781.1

Name of this entry: The DUF3374 Electron Transport-associated Porin (ETPorin) Family (TC 1.B.78).